Myeloid Notch1 Deficiency Activates RhoA/ROCK Pathway And Aggravates Hepatocellular Damage In Mouse Ischemic Livers
Myeloid Notch1 Deficiency Activates RhoA/ROCK Pathway And Aggravates Hepatocellular Damage In Mouse Ischemic Livers. Ling Lu, et al. Hepatology. ;67(3):1041-1055. PMC5826840, Figure 8

Notch1 can be activated in IR-stressed livers. Upon ligand binding, Notch1 is cleaved by γ-secretase leading to a release of the intracellular domain (NICD), which translocates into the nucleus and forms a complex with the CSL DNA-binding protein and activates its target gene Hes1. Induction of Hes1 inhibits JNK binding protein JSAP1-mediated ROCK1 activation. Blockade of ROCK1 reduces PTEN and augments Akt activity, leading to suppressed TLR4 signaling in liver IRI. In addition, the Notch-Hes1 axis inhibits JSAP1-dependent ROCK1 and caspase-3 activity, resulting in reduced hepatocellular apoptosis/necrosis in IR-triggered liver inflammation.

Automatic matches of the figure's words to Homo sapiens gene names (unchecked): TLR4, MYD88, NOTCH1, PTEN, TRAF6, ROCK1, CASP3, HES1, UNK
